Organism: Homo sapiens
Source: DisGeNet, disease

Members (115):
ABCC4, ABLIM1, ADARB2, AFF3, AGBL4, AKAP7, ANO4, APPL2, ATP1B1, BCAR3, BPIFA2, C19orf18, C5orf63, CADPS2, CCDC91, CD274, CDCP1, CDH13, CERS6, CFTR, CHCHD3, CHD1L, CHRM2, CHRNA5, CNR1, COLEC12, CSMD1, CSMD3, CSRNP3, CSRP3, CTNNA3, CXCL14, CYP2D6, DDX1, DNAH8, DOCK1, DRD2, DSCAM, EHHADH, EIPR1, ETV6, FAAH, FAM184A, FAM184B, FARP1, FHIT, FHOD3, FKBP15, FRMD4A, GBA3
GRIA4, GRIK2, GRM5, GRM7, HSPA12A, HYCC1, INSR, KLF12, LDLRAD3, LIMCH1, LRMDA, MACROD2, MKNK1, MPC1, MPP7, MSRA, MYO5C, MYO6, NME7, NPY, NRCAM, NRXN3, OPRD1, OPRM1, OR51E1, PACS1, PARVA, PATJ, PBX1, PCDH15, PDE1C, PIWIL1, PLA2R1, PMAIP1, POLR1D, PRKCE, PRKCH, PRPF4, QSOX1, RAD51B, RHBDD3, RTL6, SAMD4A, SEMA6D, SLC10A2, SLC22A3, SLC2A13, SLC45A2, SLC6A4, SLK
SPMIP5, SYNE1, TENM2, THSD4, TIAM2, TMPRSS7, TTC21B, WDR11, XKR4, XPO6, XYLT1, ZNF366, ZNF385D, ZNF606, ZNF804A

Category: Drug abuse